A mathematical model

Component interface
  values: y = y_init
  d(y)/dt = ka * A - kb * y + Vc * C * M1 / (Kc + M1) - Vd * D * y / (Kd + y)

This is Nucleocytoplasmic oscillations of the yeast transcription factor Msn2: evidence for periodic PKA activation (CellML model, repository biosimulations/biosimulations-physiome).



This is an import for the model "garmendiatorres_2007_1.1model.cellml". It is used to define a reoccuring structure within the model and may be used for multiple equations in the model. This file is known to run only in OpenCell in conjunction with the base file.